AMP biosynthesis via salvage pathway in Azoarcus olearius

Class: Purine metabolism

Sub-pathway: AMP from ADP
Step 1 of 1: Adenylate kinase, gene adk (azo1473), UniProt A1K5I5, EC 2.7.4.3
  AMP + ATP = 2 ADP [RHEA:12973]
  Location: Cytoplasm
  Function: Catalyzes the reversible transfer of the terminal phosphate group between ATP and AMP. Plays an important role in cellular energy homeostasis and in adenine nucleotide metabolism.
  Evidence for the pathway: by sequence model
